Organism: Mycoplasmoides genitalium (strain ATCC 33530 / DSM 19775 / NCTC 10195 / G37) (Mycoplasma genitalium)

Member: Bifunctional protein FolD, gene folD (MG013), UniProt P47259, EC 1.5.1.5, 3.5.4.9
  (6R)-5,10-methylene-5,6,7,8-tetrahydrofolate + NADP(+) = (6R)-5,10-methenyltetrahydrofolate + NADPH [RHEA:22812]
  (6R)-5,10-methenyltetrahydrofolate + H2O = (6R)-10-formyltetrahydrofolate + H(+) [RHEA:23700]
  Evidence for the pathway: by sequence model
Member: Serine hydroxymethyltransferase, gene glyA (MG394), UniProt P47634, EC 2.1.2.1
  (6R)-5,10-methylene-5,6,7,8-tetrahydrofolate + glycine + H2O = (6S)-5,6,7,8-tetrahydrofolate + L-serine [RHEA:15481]
  Cofactors: pyridoxal 5'-phosphate
  Location: Cytoplasm
  Evidence for the pathway: by sequence model

Pathway: tetrahydrofolate interconversion (one-carbon metabolism) in Mycoplasmoides genitalium (strain ATCC 33530 / DSM 19775 / NCTC 10195 / G37) (Mycoplasma genitalium).
